ergothioneine biosynthesis I (bacteria)

Organisms with evidence: Synechocystis sp. PCC 6803, Homo sapiens, Lotus japonicus, Rattus norvegicus, Mycolicibacterium smegmatis, Escherichia coli str. K-12 substr. MG1655, Arabidopsis thaliana, Neurospora crassa, Schizosaccharomyces pombe
Source: MetaCyc

Identifier: PWY-7255
Pathway class: Ergothioneine Biosynthesis
Linked pathways: L-histidine -> L-histidine biosynthesis
Expected taxonomic range: Deltaproteobacteria; Gammaproteobacteria; Betaproteobacteria; Alphaproteobacteria; Bacteroidetes; Cyanobacteriota; Actinobacteria

Reactions in order:
1. L-glutamate + L-cysteine + ATP => γ-L-glutamyl-L-cysteine + ADP + phosphate + H+ (EC 6.3.2.2; GLUTCYSLIG-RXN)
   enzyme: glutamate--L-cysteine ligase [Synechocystis sp. PCC 6803], encoded by gshA (P74515); inhibited by buthionine sulfoximine
   enzyme: glutamate--cysteine ligase [Homo sapiens], encoded by GCLC (P48506) + GCLM (P48507); inhibited by buthionine sulfoximine, glutathione, cystamine; located in cytoplasm, cytosol
   enzyme: gamma-glutamylcysteine synthetase [Lotus japonicus], encoded by ECS (Q6XXZ2)
   enzyme: glutamate--cysteine ligase [Rattus norvegicus], encoded by Gclc (P19468) + Gclm (P48508); inhibited by glutathione
   enzyme: glutamate—cysteine ligase [Mycobacterium smegmatis], encoded by egtA (MSMEG_6250); inhibited by buthionine sulfoximine
   enzyme: glutamate—cysteine ligase [Escherichia coli], encoded by gshA (b2688); cofactors: Mg2+; inhibited by glutathione, buthionine sulfoximine (irreversible); located in cytosol
   enzyme: glutamate-cysteine ligase [Arabidopsis thaliana], encoded by GSH1 (At4g23100); activated by cystamine; inhibited by buthionine sulfoximine, glutathione (noncompetitive); located in chloroplast, chloroplast stroma
2. 3 S-adenosyl-L-methionine + L-histidine => hercynine + 3 S-adenosyl-L-homocysteine + 3 H+ (EC 2.1.1.44; RXN-14431)
   enzyme: L-histidine Nα-methyltransferase [Neurospora crassa], encoded by egt-1 (NCU04343)
   enzyme: L-histidine Nα-methyltransferase [Mycobacterium smegmatis], encoded by egtD (MSMEG_6247)
3. hercynine + γ-L-glutamyl-L-cysteine + oxygen => γ-L-glutamyl-S-(hercyn-2-yl)-L-cysteine S-oxide + H2O (EC 1.14.99.50; RXN-14430)
   enzyme: hercynine oxygenase (γ-glutamyl-hercynylcysteine sulfoxide-forming) [Mycobacterium smegmatis], encoded by egtB (MSMEG_6249); cofactors: Fe2+
   follows step 1
4. γ-L-glutamyl-S-(hercyn-2-yl)-L-cysteine S-oxide + H2O => S-(hercyn-2-yl)-L-cysteine S-oxide + L-glutamate (EC 3.5.1.118; RXN-14429)
   enzyme: γ-glutamyl-hercynylcysteine sulfoxide hydrolase [Mycobacterium smegmatis], encoded by egtC (MSMEG_6248)
5. S-(hercyn-2-yl)-L-cysteine S-oxide + H2O => 2-(hydroxysulfanyl)hercynine + pyruvate + ammonium (RXN-18088)
   enzyme: hercynylcysteine S-oxide lyase [Mycobacterium smegmatis], encoded by egtE (MSMEG_6246); cofactors: pyridoxal 5'-phosphate
   enzyme: hercynylcysteine S-oxide lyase [Schizosaccharomyces pombe], encoded by egt-2 (SPBC660.12c); cofactors: pyridoxal 5'-phosphate
6. 2-(hydroxysulfanyl)hercynine + a reduced unknown electron carrier => ergothioneine + an oxidized unknown electron carrier + H2O (RXN-18089; spontaneous)
7. ergothioneine <=> ergothioneine (thione form) (RXN-15804; spontaneous)

Genes (14): gshA, GCLC, GCLM, ECS, Gclc, Gclm, egtA, GSH1, egt-1, egtD, egtB, egtC, egtE, egt-2
